Olfr926 (MGI:MGI:3030760)
Organism: Mus musculus
Type: Gene Ontology causal activity model

Annotated activities:
- Or8d2b acts causally upstream of or within G protein-coupled receptor signaling pathway [sequence alignment: PMID 14611657]
- Or8d2b acts causally upstream of or within sensory perception of smell [sequence alignment: PMID 14611657]
- Or8d2b has olfactory receptor activity [sequence alignment: PMID 14611657]
Other statements:
- Or8d2b (located in membrane) [sequence alignment: PMID 14611657]